Organism: Bacillus cereus (strain AH187)

Sub-pathway: AMP from ADP
Step 1 of 1: Adenylate kinase, gene adk (BCAH187_A0162), UniProt B7HQW5, EC 2.7.4.3
  AMP + ATP = 2 ADP [RHEA:12973]
  Location: Cytoplasm
  Function: Catalyzes the reversible transfer of the terminal phosphate group between ATP and AMP. Plays an important role in cellular energy homeostasis and in adenine nucleotide metabolism.
  Evidence for the pathway: by sequence model

Sub-pathway: AMP from adenine
Step 1 of 1: Adenine phosphoribosyltransferase, gene apt (BCAH187_A4542), UniProt B7HQG7, EC 2.4.2.7
  AMP + diphosphate = 5-phospho-alpha-D-ribose 1-diphosphate + adenine [RHEA:16609]
  Location: Cytoplasm
  Function: Catalyzes a salvage reaction resulting in the formation of AMP, that is energically less costly than de novo synthesis.
  Evidence for the pathway: by sequence model

Pathway: AMP biosynthesis via salvage pathway (purine metabolism) in Bacillus cereus (strain AH187).
